Organism: Homo sapiens
EC: 4.6.1.2
Location: Cytoplasm
General function: Involved in phosphorus-oxygen lyase activity
Domains: Guanylate_cyc (PF00211), HNOB (PF07700), HNOBA (PF07701)

Associated metabolites
Guanosine triphosphate; Heme; Magnesium; Manganese; Cyclic GMP; Pyrophosphate

Gene Ontology
Biological process: intracellular signal transduction; blood coagulation
Cellular component: cytoplasm
Function: ion binding; cation binding; metal ion binding; binding; catalytic activity; transition metal ion binding; lyase activity; iron ion binding; heme binding; cyclase activity; phosphorus-oxygen lyase activity; guanylate cyclase activity
Molecular function: metal ion binding; GTP binding; guanylate cyclase activity; heme binding
Process: metabolic process; nitrogen compound metabolic process; cellular nitrogen compound metabolic process; nucleobase, nucleoside, nucleotide and nucleic acid metabolic process; nucleobase, nucleoside and nucleotide metabolic process; nucleoside phosphate metabolic process; nucleotide metabolic process; purine nucleotide metabolic process; purine nucleotide biosynthetic process; intracellular signaling pathway; signaling; signaling pathway; nucleoside monophosphate metabolic process; nucleoside monophosphate biosynthetic process; cyclic nucleotide biosynthetic process; cgmp biosynthetic process

References
PMID 10777682, PMID 9889008

Protein: Guanylate cyclase soluble subunit beta-2 (gene GUCY1B2, UniProt O75343, HMDBP01077); also called GCS-beta-2